Reaction: Phosphatidylcholine(16:1(9Z)/20:4(5Z,8Z,11Z,14Z)) + 2 NADH + 2 Ferricytochrome b5 + O2 = Phosphatidylcholine(16:1(9Z)/20:5(5Z,8Z,11Z,14Z,17Z)) + 2 Ferrocytochrome b5 + 2 NAD(+) + 2 H2O
Not balanced or not checked.

The same reaction in each source database:
- BiGG: 2 H2O H2O + 2 Nicotinamide adenine dinucleotide + 2 Ferrocytochrome b5 + Phosphatidylcholine(16:1(9Z)/20:5(5Z,8Z,11Z,14Z,17Z)) = 2 Nicotinamide adenine dinucleotide - reduced + O2 O2 + 2 Ferricytochrome b5 + Phosphatidylcholine(16:1(9Z)/20:4(5Z,8Z,11Z,14Z))

Names: Omega-3 desaturase (16:1(9Z)/20:5(5Z,8Z,11Z,14Z,17Z))(PC sn-2)

Source identifiers: BiGG PCW3DS_HDE_EPA_sn2_c
MetaNetX MNXR160446
